# NCBP3
Type: protein
Organism: Homo sapiens
Identifier: Q53F19
Protein name: Nuclear cap-binding protein subunit 3

Targets:
- NCBP3 up-regulates mRNA_nuclear_export (phenotype) (indirect). PMID 26382858
- NCBP3 up-regulates the activity of messenger RNA (small molecule) by relocalization. PMID 26382858